# [11C]JNJ-16567083
Type: synthetic organic

Targets:
1. mGlu1 receptor [Grm1] (antagonist, selective; pKi 9.1; rat; PMID 16078827)
2. mGlu5 receptor [Grm5] (antagonist; pKi 5.6; rat; PMID 16078827)